A drug

## Properties
* Component: (Calcipotriol hydrate | Calcipotriol), Betamethasone dipropionate

## Efficacy
* Antipsoriatic

## Diseases
* Plaque psoriasis

## Interactions
* Drug interaction

This drug is Calcipotriene and betamethasone dipropionate.
KEGG drug D10534
Also called: Calcipotriol and betamethasone dipropionate; Dovobet (TN); Enstilar (TN); Taclonex (TN)

## Classification
* Anatomical Therapeutic Chemical (ATC) classification > D DERMATOLOGICALS > D05 ANTIPSORIATICS > D05A ANTIPSORIATICS FOR TOPICAL USE > D05AX Other antipsoriatics for topical use > D05AX52 Calcipotriol, combinations
* USP drug classification > Dermatological Agents > Dermatological Agents, Other > Dermatological Agents, Combinations > Betamethasone Dipropionate/ Calcipotriene
* Therapeutic category of drugs in Japan > 2  Agents affecting individual organs > 26  Epidermides > 269  Miscellaneous > 2699  Others

## Comment
* Therapeutic category: 2699
* ATC code: D05AX52
* Product: D10534<JP/US>

## Cross-references
* PubChem: 254741496
